st3gal8 (ZFIN:ZDB-GENE-050417-286)
GO-CAM causal activity model. Organism: Danio rerio.

Annotated activities:
- st3gal8 has beta-galactoside (CMP) alpha-2,3-sialyltransferase activity [sequence similarity: PMID 15843597]